SynGO synapse annotation of Npy
Organism: Rattus norvegicus
Type: Gene Ontology causal activity model
Rationale: Figure 7 C and D: immunoelectron microscopy demonstrate localisation of NPY on dense-core vesicles. (arrows mark the immunoreaction product, while DCVs are separately labelled) The paper comments on specificity tests for the antibody used against NPY by staining it on WT and NPY KO mice. However, the data wasn't shown. The rabbit NPY antibody was produced referred from Gaikwad et al., 2005. (PMID: 20035453 ). Experimental description: male Sprague-Dawley were used
Gene products: Npy

Annotated activities:
1. activity of Npy [electron microscopy, immunodetection assay: PMID 29775703]
   occurs in: neuronal dense core vesicle (part of brainstem) [PMID 29775703]